# References for The Crown Ether Crystal Na+ Pore (CECNaP) Family (TC 1.D.304)

Feng, Y., S. Xu, J. Zheng, L. Huang, T. Ye, G. Wang, Y. Jiang, and N. Liu. (2024). Crown-Ether Crystal Channel Membranes with Subnanometer Pores for Selective Na Transport. ACS Appl Mater Interfaces 16: 26817-26823.